Goldbeter2008_Somite_Segmentation_Clock_Notch_Wnt_FGF (BioModels BIOMD0000000201)

Organism: Amniota
Publication: PMID 18308339
Annotated as: GO:0007219, GO:0008543, GO:0016055, GO:0001756, KEGG ko04010, KEGG ko04330, KEGG ko04310, Reactome REACT_9470.2

This is a model of the coupled Natch, Wnt and FGF modules as described in:
A. Goldbeter and O. Pourquié , Modeling the segmentation clock as a network of coupled oscillations in the Notch, Wnt and FGF signaling pathways. J Theor Biol. 2008 Jun 7;252(3):574-85, pubmed ID: 18308339
To uncouple the modules remove the reaction MAx_trans_Xa and set vsFK=vsF .
The SBML version of the model was converted from the CellML version by Catherine Lloyd for the CellML repository .

Compartments: cytosol (size 1) GO:0005829

Species
- Notch protein: symbol N; initial 0.5; UniProt P46531 NOTCH1; InterPro IPR008297
- cytosolic NicD: symbol Na; initial 0.2; InterPro IPR008297
- nuclear NicD: symbol Nan; initial 0; InterPro IPR008297
- Lunatic fringe mRNA: symbol MF; initial 0.1; CHEBI:33699; UniProt Q8NES3 LFNG; InterPro IPR017374
- Lunatic Fringe protein: symbol F; initial 0.001; InterPro IPR017374; UniProt Q8NES3 LFNG
- phosph. beta-catenin: symbol Bp; initial 0.1; UniProt P35222 CTNNB1; InterPro IPR013284; KEGG C00562
- nuclear beta-catenin: symbol BN; initial 0.001; UniProt P35222 CTNNB1; InterPro IPR013284
- Axin2 protein: symbol A; initial 0.1; UniProt Q9Y2T1 AXIN2
- Gsk3: symbol K; initial 3; UniProt P49841 GSK3B
- beta-catenin: symbol B; initial 0.1; InterPro IPR013284
- Axin2 mRNA: symbol MAx; initial 0.1; CHEBI:33699; Ensembl ENSG00000168646; UniProt Q9Y2T1 AXIN2
- active Ras: symbol Rasa; initial 0.5; CHEBI:15996; InterPro IPR001806
- active ERK: symbol ERKa; initial 0.2; InterPro IPR008349
- active TF X: symbol Xa; initial 0.1; InterPro IPR006715
- Dusp6 mRNA: symbol MDusp; initial 0.1; UniProt Q16828 DUSP6; Ensembl ENSG00000139318
- Dusp6 protein: symbol Dusp; initial 0.1; UniProt Q16828 DUSP6
- inactive Ras: symbol Rasi; fixed; CHEBI:17552; InterPro IPR001806
- inactive ERK: symbol ERKi; fixed; InterPro IPR008349
- inactive TF X: symbol Xi; fixed; InterPro IPR006715
- Ras total: symbol Rast; initial 2; InterPro IPR001806
- ERK total: symbol ERKt; initial 2; InterPro IPR008349
- X total: symbol Xt; initial 2; InterPro IPR006715
- Dsh protein: symbol D; initial 2; InterPro IPR003351; UniProt O14640 DVL1
- Axin2/Gsk3 destruction complex: symbol AK; fixed; UniProt Q9Y2T1 AXIN2; UniProt P49841 GSK3B
- Kt: initial 3; fixed; UniProt P49841 GSK3B
- Fgf: initial 1; fixed; InterPro IPR017338

Reactions
1. Notch_synthesis: (nothing) => Notch protein
   rate = cytosol * epsilon * vsN
   GO:0010467
2. N_degradation (degradation): Notch protein => (nothing)
   rate = epsilon * cytosol * vdN * N / (KdN + N)
   GO:0030163
3. Notch_activation (cleavage): Notch protein => cytosolic NicD
   modifier: Lunatic Fringe protein (lowers the rate)
   rate = epsilon * cytosol * kc * N * KIF^j / (KIF^j + F^j)
   Reactome REACT_691.2, GO:0007220
4. Na_degradation (degradation): cytosolic NicD => (nothing)
   rate = epsilon * cytosol * VdNa * Na / (KdNa + Na)
   GO:0030163
5. Na_transport (transport): cytosolic NicD <=> nuclear NicD
   rate = epsilon * cytosol * (kt1 * Na - kt2 * Nan)
   Reactome REACT_2155.3, GO:0006913
6. Nan_degradation (degradation): nuclear NicD => (nothing)
   rate = epsilon * cytosol * VdNan * Nan / (KdNan + Nan)
   GO:0030163
7. MF_transkription (transcription): (nothing) => Lunatic fringe mRNA
   modifier: nuclear NicD (raises the rate)
   rate = epsilon * cytosol * vsFK * Nan^p / (KA^p + Nan^p)
   GO:0009299
8. MF_degradation (degradation): Lunatic fringe mRNA => (nothing)
   rate = epsilon * cytosol * vmF * MF / (KdMF + MF)
   GO:0006402
9. F_translation (translation): (nothing) => Lunatic Fringe protein
   modifier: Lunatic fringe mRNA (raises the rate)
   rate = epsilon * cytosol * ksF * MF
   GO:0006412
10. F_degradation (degradation): Lunatic Fringe protein => (nothing)
   rate = epsilon * cytosol * vdF * F / (KdF + F)
   GO:0030163
11. AK_dissoc (dissociation): Axin2/Gsk3 destruction complex <=> Axin2 protein + Gsk3
   rate = theta * cytosol * (d1 * AK - a1 * A * K)
   GO:0043241
12. B_synth: (nothing) => beta-catenin
   rate = theta * cytosol * vsB
   GO:0010467
13. B_degradation (degradation): beta-catenin => (nothing)
   rate = theta * cytosol * kd1 * B
   GO:0030163
14. B_phosphorylation (phosphorylation): beta-catenin => phosph. beta-catenin
   modifiers: Axin2/Gsk3 destruction complex (raises the rate), Dsh protein, Kt
   rate = theta * cytosol * VMK * KID / (KID + D) * B / (K1 + B) * AK / Kt
   Reactome REACT_11065.1, GO:0006468
15. BP_dephosphorylation (dephosphorylation): phosph. beta-catenin => beta-catenin
   rate = theta * cytosol * VMP * Bp / (K2 + Bp)
   GO:0006470
16. B_shuttling (transport): nuclear beta-catenin <=> beta-catenin
   rate = theta * cytosol * (kt4 * BN - kt3 * B)
   GO:0006913
17. Bp_degradation (degradation): phosph. beta-catenin => (nothing)
   rate = theta * cytosol * kd2 * Bp
   Reactome REACT_11063.1, GO:0030163
18. MAx_trans_basal (transcription): (nothing) => Axin2 mRNA
   modifier: nuclear beta-catenin
   rate = theta * cytosol * v0
   GO:0009299
19. MAx_trans_BN (transcription): (nothing) => Axin2 mRNA
   modifier: nuclear beta-catenin (raises the rate)
   rate = theta * cytosol * vMB * BN^n / (KaB^n + BN^n)
   GO:0009299
20. MAx_trans_Xa (transcription): (nothing) => Axin2 mRNA
   modifier: active TF X (raises the rate)
   rate = theta * cytosol * vMXa * Xa^m / (KaXa^m + Xa^m)
   GO:0009299
21. MAx_degradation (degradation): Axin2 mRNA => (nothing)
   rate = theta * cytosol * vmd * MAx / (Kmd + MAx)
   GO:0006402
22. A_translation (translation): (nothing) => Axin2 protein
   modifier: Axin2 mRNA (raises the rate)
   rate = theta * cytosol * ksAx * MAx
   GO:0006412
23. A_degradation (degradation): Axin2 protein => (nothing)
   rate = theta * cytosol * vdAx * A / (KdAx + A)
   GO:0030163
24. Ras_activation: (nothing) => active Ras
   modifiers: inactive Ras (raises the rate), Fgf (raises the rate)
   rate = eta * cytosol * VMaRas * Fgf^r / (KaFgf^r + Fgf^r) * Rasi / (KaRas + Rasi)
   Reactome REACT_2010.5, GO:0032856
25. Ras_inactivation: active Ras => (nothing)
   rate = eta * cytosol * VMdRas * Rasa / (KdRas + Rasa)
   GO:0034261
26. Erk_activation: (nothing) => active ERK
   modifiers: inactive ERK (raises the rate), active Ras (raises the rate), Ras total (lowers the rate)
   rate = eta * cytosol * VMaErk * Rasa / Rast * ERKi / (KaErk + ERKi)
   Reactome REACT_1482.4
27. Erk_inactivation: active ERK => (nothing)
   modifier: Dusp6 protein (raises the rate)
   rate = eta * cytosol * kcDusp * Dusp * ERKa / (KdErk + ERKa)
   Reactome REACT_12436.1
28. X_activation: (nothing) => active TF X
   modifiers: active ERK (raises the rate), ERK total (lowers the rate), inactive TF X (raises the rate)
   rate = eta * cytosol * VMaX * ERKa / ERKt * Xi / (KaX + Xi)
   GO:0051091
29. X_inactivation: active TF X => (nothing)
   rate = eta * cytosol * VMdX * Xa / (KdX + Xa)
   GO:0043433
30. MDusp_transkription (transcription): (nothing) => Dusp6 mRNA
   modifier: active TF X (raises the rate)
   rate = eta * cytosol * VMsMDusp * Xa^q / (KaMDusp^q + Xa^q)
   GO:0009299
31. MDusp_degradation (degradation): Dusp6 mRNA => (nothing)
   rate = eta * cytosol * VMdMDusp * MDusp / (KdMDusp + MDusp)
   GO:0006402
32. Dusp_translation (translation): (nothing) => Dusp6 protein
   modifier: Dusp6 mRNA (raises the rate)
   rate = eta * cytosol * ksDusp * MDusp
   GO:0006412
33. Dusp_degradation (degradation): Dusp6 protein => (nothing)
   rate = eta * cytosol * vdDusp * Dusp / (KdDusp + Dusp)
   GO:0030163

Rules and equations
- vsFK = vsF * KIG1 / (KIG1 + K)
- AK = Kt - K
- Rasi = Rast - Rasa
- ERKi = ERKt - ERKa
- Xi = Xt - Xa

Parameters
KdN = 1.4 nanomolar; vsN = 0.23 flux; vdN = 2.82 flux; KdNa = 0.001 nanomolar; VdNa = 0.01 flux; kt1 = 0.1 first order rate constant; kt2 = 0.1 first order rate constant; KdNan = 0.001 nanomolar; VdNan = 0.1 flux; KdMF = 0.768 nanomolar; KIG1 = 2.5 nanomolar; vsF = 3 flux
vmF = 1.92 flux; KA = 0.05 nanomolar; KdF = 0.37 nanomolar; vdF = 0.39 flux; ksF = 0.3 first order rate constant; kd1 = 0 first order rate constant; vsB = 0.087 flux; kd2 = 7.062 first order rate constant; v0 = 0.06 flux; vMB = 1.64 flux; vmd = 0.8 flux; KaB = 0.7 nanomolar
KaXa = 0.05 nanomolar; Kmd = 0.48 nanomolar; n = 2; m = 2; vMXa = 0.5 flux; ksAx = 0.02 first order rate constant; vdAx = 0.6 flux; KdAx = 0.63 nanomolar; d1 = 0.1 first order rate constant; a1 = 1.8 second order rate constant; K1 = 0.28 nanomolar; K2 = 0.03 nanomolar
kt3 = 0.7 first order rate constant; kt4 = 1.5 first order rate constant; ksDusp = 0.5 first order rate constant; vdDusp = 2 flux; KdDusp = 0.5 nanomolar; kcDusp = 1.35 first order rate constant; KaFgf = 0.5 nanomolar; KaRas = 0.103 nanomolar; KdRas = 0.1 nanomolar; KdErk = 0.05 nanomolar; KaErk = 0.05 nanomolar; KaX = 0.05 nanomolar
KIF = 0.5 nanomolar; KID = 0.5 nanomolar; KdX = 0.05 nanomolar; KaMDusp = 0.5 nanomolar; KdMDusp = 0.5 nanomolar; q = 2; r = 2; kc = 3.45 first order rate constant; j = 2; p = 2; epsilon = 0.3; theta = 1.5
eta = 0.3; VMsMDusp = 0.9 flux; VMdMDusp = 0.5 flux; VMK = 5.08 flux; VMP = 1 flux; VMaRas = 4.968 flux; VMdRas = 0.41 flux; VMaErk = 3.3 flux; VMaX = 1.6 flux; VMdX = 0.5 flux